TRNA-queuosine biosynthesis in Glaesserella parasuis serovar 5 (strain SH0165) (Haemophilus parasuis)

Class: tRNA modification

Member: S-adenosylmethionine:tRNA ribosyltransferase-isomerase, gene queA (HAPS_0669), UniProt B8F4R5, EC 2.4.99.17
  7-aminomethyl-7-carbaguanosine(34) in tRNA + S-adenosyl-L-methionine = epoxyqueuosine(34) in tRNA + adenine + L-methionine + 2 H(+) [RHEA:32155]
  Location: Cytoplasm
  Function: Transfers and isomerizes the ribose moiety from AdoMet to the 7-aminomethyl group of 7-deazaguanine (preQ1-tRNA) to give epoxyqueuosine (oQ-tRNA).
  Evidence for the pathway: by sequence model
Member: NADPH-dependent 7-cyano-7-deazaguanine reductase, gene queF (HAPS_0318), UniProt B8F3V1, EC 1.7.1.13
  7-aminomethyl-7-carbaguanine + 2 NADP(+) = 7-cyano-7-carbaguanine + 2 NADPH + 3 H(+) [RHEA:13409]
  Location: Cytoplasm
  Function: Catalyzes the NADPH-dependent reduction of 7-cyano-7-deazaguanine (preQ0) to 7-aminomethyl-7-deazaguanine (preQ1).
  Evidence for the pathway: by sequence model
Member: Queuine tRNA-ribosyltransferase, gene tgt (HAPS_0327), UniProt B8F3W0, EC 2.4.2.29
  7-aminomethyl-7-carbaguanine + guanosine(34) in tRNA = 7-aminomethyl-7-carbaguanosine(34) in tRNA + guanine [RHEA:24104]
  Cofactors: Zn(2+)
  Evidence for the pathway: by sequence model
